Membrane Lipid Metabolism in Escherichia coli C
Subsystem of iEC1344_C, a genome-scale metabolic model of Escherichia coli C. It holds 60 reactions and 15 genes.
The model file names no subsystems; reactions are grouped by the subsystem or pathway that their identifiers have in BiGG, VMH, KEGG or MetaCyc, so a group may be only a fragment of its pathway.

reaction | equation | compartment | EC | gene rule | PMID
ACOAD8f: Acyl-CoA dehydrogenase (octadecanoyl-CoA) | FAD + Stearoyl-CoA (n-C18:0CoA) <=> FADH2 + Trans-Octadec-2-enoyl-CoA | cytosol | - | FadE | -
CTECOAI8_copy1: 3-cis-2-trans-enoyl-CoA isomerase | Octadecenoyl-CoA (n-C18:1CoA) <=> Trans-Octadec-2-enoyl-CoA | cytosol | 5.3.3.8 | FadB | -
ECOAH8: 3-hydroxyacyl-CoA dehydratase (3-hydroxyoctadecanoyl-CoA) | (S)-3-Hydroxyoctadecanoyl-CoA <=> H2O + Trans-Octadec-2-enoyl-CoA | cytosol | 4.2.1.134, 4.2.1.17 | FadB or FadJ | -
CTECOAI6_copy1: 3-cis-2-trans-enoyl-CoA isomerase | Tetradecenoyl-CoA (n-C14:1CoA) <=> Trans-Tetradec-2-enoyl-CoA | cytosol | 5.3.3.8 | FadB | -
ACOAD6f: Acyl-CoA dehydrogenase (tetradecanoyl-CoA) | FAD + Tetradecanoyl-CoA (n-C14:0CoA) <=> FADH2 + Trans-Tetradec-2-enoyl-CoA | cytosol | 1.3.99.3, 1.3.8.9, 1.3.99.-, 1.3.3.6, 1.3.8.8, 1.3.8.7 | FadE | -
ECOAH6: 3-hydroxyacyl-CoA dehydratase (3-hydroxytetradecanoyl-CoA) | (S)-3-Hydroxytetradecanoyl-CoA <=> H2O + Trans-Tetradec-2-enoyl-CoA | cytosol | 4.2.1.17, 4.2.1.74 | FadB or FadJ | -
CTECOAI7_copy1: 3-cis-2-trans-enoyl-CoA isomerase | Hexadecenoyl-CoA (n-C16:1CoA) <=> Trans-Hexadec-2-enoyl-CoA | cytosol | 5.3.3.8 | FadB | -
ACOAD7f: Acyl-CoA dehydrogenase (hexadecanoyl-CoA) | FAD + Palmitoyl-CoA (n-C16:0CoA) <=> FADH2 + Trans-Hexadec-2-enoyl-CoA | cytosol | 1.3.99.3, 1.3.8.9, 1.3.99.-, 1.3.3.6, 1.3.8.8, 1.3.8.7 | FadE | -
ECOAH7: 3-hydroxyacyl-CoA dehydratase (3-hydroxyhexadecanoyl-CoA) | (S)-3-Hydroxyhexadecanoyl-CoA <=> H2O + Trans-Hexadec-2-enoyl-CoA | cytosol | 4.2.1.17, 4.2.1.74 | FadB or FadJ | -
CTECOAI8_copy2: 3-cis-2-trans-enoyl-CoA isomerase | Octadecenoyl-CoA (n-C18:1CoA) => Trans-Octadec-2-enoyl-CoA | cytosol | 5.3.3.8 | FadB | -
CTECOAI6_copy2: 3-cis-2-trans-enoyl-CoA isomerase | Tetradecenoyl-CoA (n-C14:1CoA) => Trans-Tetradec-2-enoyl-CoA | cytosol | 5.3.3.8 | FadB | -
CTECOAI7_copy2: 3-cis-2-trans-enoyl-CoA isomerase | Hexadecenoyl-CoA (n-C16:1CoA) => Trans-Hexadec-2-enoyl-CoA | cytosol | 5.3.3.8 | FadB | -
ACACT1r: Acetyl-CoA C-acetyltransferase | 2 Acetyl-CoA <=> Acetoacetyl-CoA + CoA | cytosol | 2.3.1.9 | AtoB or FadI or FadA | -
HACD1: 3-hydroxyacyl-CoA dehydrogenase (acetoacetyl-CoA) | Acetoacetyl-CoA + H+ + NADH <=> (S)-3-Hydroxybutanoyl-CoA + NAD+ | cytosol | 1.1.1.35 | FadB or FadJ | -
ECOAH1: 3-hydroxyacyl-CoA dehydratase (3-hydroxybutanoyl-CoA) | (S)-3-Hydroxybutanoyl-CoA <=> Crotonoyl-CoA + H2O | cytosol | 4.2.1.150, 4.2.1.17, 4.2.1.55 | FadB or FadJ | -
ACOAD1f: Acyl-CoA dehydrogenase (butanoyl-CoA) | Butanoyl-CoA + FAD <=> Crotonoyl-CoA + FADH2 | cytosol | 1.3.99.3, 1.3.8.1, 1.3.99.-, 1.3.3.6, 1.3.8.7 | FadE | -
HACD1i: 3-hydroxyacyl-CoA dehydrogenase (acetoacetyl-CoA) | (S)-3-Hydroxybutanoyl-CoA + NAD+ => Acetoacetyl-CoA + H+ + NADH | cytosol | 1.1.1.35 | FadB or FadJ | -
KAT1: 3-ketoacyl-CoA thiolase | Acetoacetyl-CoA + CoA => 2 Acetyl-CoA | cytosol | 2.3.1.9 | FadI or FadA | -
ACACT2r: Acetyl-CoA C-acyltransferase (butanoyl-CoA) (r) | Acetyl-CoA + Butanoyl-CoA <=> 3-Oxohexanoyl-CoA + CoA | cytosol | 2.3.1.9, 2.3.1.16 | FadI or FadA | -
HACD2: 3-hydroxyacyl-CoA dehydrogenase (3-oxohexanoyl-CoA) | 3-Oxohexanoyl-CoA + H+ + NADH <=> (S)-3-Hydroxyhexanoyl-CoA + NAD+ | cytosol | 1.1.1.35, 1.1.1.211 | FadB or FadJ | -
ECOAH2: 3-hydroxyacyl-CoA dehydratase (3-hydroxyhexanoyl-CoA) | (S)-3-Hydroxyhexanoyl-CoA <=> H2O + Trans-Hex-2-enoyl-CoA | cytosol | 4.2.1.17, 4.2.1.74 | FadB or FadJ | -
ACOAD2f: Acyl-CoA dehydrogenase (hexanoyl-CoA) | FAD + Hexanoyl-CoA (n-C6:0CoA) <=> FADH2 + Trans-Hex-2-enoyl-CoA | cytosol | 1.3.99.3 | FadE | -
HACD2i: 3-hydroxyacyl-CoA dehydrogenase (3-oxohexanoyl-CoA) | (S)-3-Hydroxyhexanoyl-CoA + NAD+ => 3-Oxohexanoyl-CoA + H+ + NADH | cytosol | 1.1.1.35, 1.1.1.211 | FadB or FadJ | -
ACACT11: 3-ketoacyl-CoA thiolase | 3-Oxohexanoyl-CoA + CoA => Acetyl-CoA + Butanoyl-CoA | cytosol | - | FadA or FadI | -
ACACT3r: Acetyl-CoA C-acyltransferase (hexanoyl-CoA) (r) | Acetyl-CoA + Hexanoyl-CoA (n-C6:0CoA) <=> 3-Oxooctanoyl-CoA + CoA | cytosol | 2.3.1.9 | FadI or FadA | -
HACD3: 3-hydroxyacyl-CoA dehydrogenase (3-oxooctanoyl-CoA) | 3-Oxooctanoyl-CoA + H+ + NADH <=> (S)-3-Hydroxyoctanoyl-CoA + NAD+ | cytosol | 1.1.1.35, 1.1.1.211 | FadB or FadJ | -
ECOAH3: 3-hydroxyacyl-CoA dehydratase (3-hydroxyoctanoyl-CoA) | (S)-3-Hydroxyoctanoyl-CoA <=> H2O + Trans-Oct-2-enoyl-CoA | cytosol | 4.2.1.17, 4.2.1.74 | FadB or FadJ | -
ACOAD3f: Acyl-CoA dehydrogenase (octanoyl-CoA) | FAD + Octanoyl-CoA (n-C8:0CoA) <=> FADH2 + Trans-Oct-2-enoyl-CoA | cytosol | 1.3.99.3, 1.3.99.-, 1.3.3.6, 1.3.8.8, 1.3.8.7 | FadE | -
HACD3i: 3-hydroxyacyl-CoA dehydrogenase (3-oxooctanoyl-CoA) | (S)-3-Hydroxyoctanoyl-CoA + NAD+ => 3-Oxooctanoyl-CoA + H+ + NADH | cytosol | 1.1.1.35, 1.1.1.211 | FadJ or FadB | -
ACACT8: 3-ketoacyl-CoA thiolase | 3-Oxooctanoyl-CoA + CoA => Acetyl-CoA + Hexanoyl-CoA (n-C6:0CoA) | cytosol | - | FadI or FadA | -
ACACT4r: Acetyl-CoA C-acyltransferase (octanoyl-CoA) (r) | Acetyl-CoA + Octanoyl-CoA (n-C8:0CoA) <=> 3-Oxodecanoyl-CoA + CoA | cytosol | 2.3.1.9, 2.3.1.16 | FadI or FadA | -
HACD4: 3-hydroxyacyl-CoA dehydrogenase (3-oxodecanoyl-CoA) | 3-Oxodecanoyl-CoA + H+ + NADH <=> (S)-3-Hydroxydecanoyl-CoA + NAD+ | cytosol | 1.1.1.35, 1.1.1.211 | FadB or FadJ | -
ECOAH4: 3-hydroxyacyl-CoA dehydratase (3-hydroxydecanoyl-CoA) | (S)-3-Hydroxydecanoyl-CoA <=> Trans-Dec-2-enoyl-CoA + H2O | cytosol | 4.2.1.17, 4.2.1.74 | FadB or FadJ | -
ACOAD4f: Acyl-CoA dehydrogenase (decanoyl-CoA) | Decanoyl-CoA (n-C10:0CoA) + FAD <=> Trans-Dec-2-enoyl-CoA + FADH2 | cytosol | 1.3.99.3 | FadE | -
HACD4i: 3-hydroxyacyl-CoA dehydrogenase (3-oxodecanoyl-CoA) | (S)-3-Hydroxydecanoyl-CoA + NAD+ => 3-Oxodecanoyl-CoA + H+ + NADH | cytosol | 1.1.1.35, 1.1.1.211 | FadB or FadJ | -
ACACT13: 3-ketoacyl-CoA thiolase | 3-Oxodecanoyl-CoA + CoA => Acetyl-CoA + Octanoyl-CoA (n-C8:0CoA) | cytosol | - | FadI or FadA | -
ACACT5r: Acetyl-CoA C-acyltransferase (decanoyl-CoA) (r) | Acetyl-CoA + Decanoyl-CoA (n-C10:0CoA) <=> 3-Oxododecanoyl-CoA + CoA | cytosol | 2.3.1.9 | FadI or FadA | -
HACD5: 3-hydroxyacyl-CoA dehydrogenase (3-oxododecanoyl-CoA) | 3-Oxododecanoyl-CoA + H+ + NADH <=> (S)-3-Hydroxydodecanoyl-CoA + NAD+ | cytosol | 1.1.1.35, 1.1.1.211 | FadB or FadJ | -
ECOAH5: 3-hydroxyacyl-CoA dehydratase (3-hydroxydodecanoyl-CoA) | (S)-3-Hydroxydodecanoyl-CoA <=> Trans-Dodec-2-enoyl-CoA + H2O | cytosol | 4.2.1.17, 4.2.1.74 | FadB or FadJ | -
ACOAD5f: Acyl-CoA dehydrogenase (dodecanoyl-CoA) | Dodecanoyl-CoA (n-C12:0CoA) + FAD <=> Trans-Dodec-2-enoyl-CoA + FADH2 | cytosol | 1.3.99.3, 1.3.99.-, 1.3.3.6, 1.3.8.8, 1.3.8.7 | FadE | -
HACD5i: 3-hydroxyacyl-CoA dehydrogenase (3-oxododecanoyl-CoA) | (S)-3-Hydroxydodecanoyl-CoA + NAD+ => 3-Oxododecanoyl-CoA + H+ + NADH | cytosol | 1.1.1.35, 1.1.1.211 | FadB or FadJ | -
ACACT10: 3-ketoacyl-CoA thiolase | 3-Oxododecanoyl-CoA + CoA => Acetyl-CoA + Decanoyl-CoA (n-C10:0CoA) | cytosol | - | FadI or FadA | -
ACACT6r: Acetyl-CoA C-acyltransferase (dodecanoyl-CoA) (r) | Acetyl-CoA + Dodecanoyl-CoA (n-C12:0CoA) <=> 3-Oxotetradecanoyl-CoA + CoA | cytosol | 2.3.1.9, 2.3.1.16 | FadI or FadA | -
HACD6: 3-hydroxyacyl-CoA dehydrogenase (3-oxotetradecanoyl-CoA) | 3-Oxotetradecanoyl-CoA + H+ + NADH <=> (S)-3-Hydroxytetradecanoyl-CoA + NAD+ | cytosol | 1.1.1.35, 1.1.1.211 | FadB or FadJ | -
HACD6i: 3-hydroxyacyl-CoA dehydrogenase (3-oxotetradecanoyl-CoA) | (S)-3-Hydroxytetradecanoyl-CoA + NAD+ => 3-Oxotetradecanoyl-CoA + H+ + NADH | cytosol | 1.1.1.35, 1.1.1.211 | FadB or FadJ | -
ACACT9: 3-ketoacyl-CoA thiolase | 3-Oxotetradecanoyl-CoA + CoA => Acetyl-CoA + Dodecanoyl-CoA (n-C12:0CoA) | cytosol | - | FadA or FadI | -
ACACT7r: Acetyl-CoA C-acyltransferase (tetradecanoyl-CoA) (r) | Acetyl-CoA + Tetradecanoyl-CoA (n-C14:0CoA) <=> 3-Oxohexadecanoyl-CoA + CoA | cytosol | 2.3.1.9, 2.3.1.16, 2.3.1.155 | FadI or FadA | -
HACD7: 3-hydroxyacyl-CoA dehydrogenase (3-oxohexadecanoyl-CoA) | 3-Oxohexadecanoyl-CoA + H+ + NADH <=> (S)-3-Hydroxyhexadecanoyl-CoA + NAD+ | cytosol | 1.1.1.35, 1.1.1.211 | FadB or FadJ | -
HACD7i: 3-hydroxyacyl-CoA dehydrogenase (3-oxohexadecanoyl-CoA) | (S)-3-Hydroxyhexadecanoyl-CoA + NAD+ => 3-Oxohexadecanoyl-CoA + H+ + NADH | cytosol | 1.1.1.35, 1.1.1.211 | FadB or FadJ | -
ACACT12: 3-ketoacyl-CoA thiolase | 3-Oxohexadecanoyl-CoA + CoA => Acetyl-CoA + Tetradecanoyl-CoA (n-C14:0CoA) | cytosol | - | FadA or FadI | -
ACACT8r_copy1: Acetyl-CoA acyltransferase (hexadecanoyl-CoA), (r) | 3-Oxooctadecanoyl-CoA + CoA <=> Acetyl-CoA + Palmitoyl-CoA (n-C16:0CoA) | cytosol | - | FadI or FadA | -
ACCOAC: Acetyl-CoA carboxylase | Acetyl-CoA + ATP + Bicarbonate => ADP + H+ + Malonyl CoA + Phosphate | cytosol | 6.4.1.2 | AccA and AccD and AccB and AccC | -
MCOATA: Malonyl-CoA-ACP transacylase | Acyl carrier protein + Malonyl CoA <=> CoA + Malonyl-[acyl-carrier protein] | cytosol | 2.3.1.85, 2.3.1.86, 2.3.1.0, 2.3.1.39, 2.3.1.- | AcpP and FabD | -
KAS14: Beta-ketoacyl-ACP synthase | Acetyl-ACP + H+ + Malonyl-[acyl-carrier protein] => Acyl carrier protein + Acetoacetyl-ACP + CO2 | cytosol | 2.3.1.180, 2.3.1.85, 2.3.1.86, 2.3.1.179, 2.3.1.-, 2.3.1.41 | FabB or FabF | -
ACOATA: Acetyl-CoA ACP transacylase | Acyl carrier protein + Acetyl-CoA <=> Acetyl-ACP + CoA | cytosol | 2.3.1.180, 2.3.1.85, 2.3.1.86, 2.3.1.179, 2.3.1.-, 2.3.1.38, 2.3.1.41 | AcpP and FabH | -
KAS15: Beta-ketoacyl-ACP synthase (2) | Acetyl-CoA + H+ + Malonyl-[acyl-carrier protein] => Acetoacetyl-ACP + CO2 + CoA | cytosol | 2.3.1.180 | FabH | -
MACPD: Malonyl-ACP decarboxylase | H+ + Malonyl-[acyl-carrier protein] => Acetyl-ACP + CO2 | cytosol | 4.1.1.87 | FabB | -
HACD8: 3-hydroxyacyl-CoA dehydrogenase (3-oxooctadecanoyl-CoA), peroxisomal | 3-Oxooctadecanoyl-CoA + H+ + NADH <=> (S)-3-Hydroxyoctadecanoyl-CoA + NAD+ | cytosol | 1.1.1.35 | FadB or FadJ | -
HACD8i: 3-hydroxyacyl-CoA dehydrogenase (3-oxooctadecanoyl-CoA) | (S)-3-Hydroxyoctadecanoyl-CoA + NAD+ => 3-Oxooctadecanoyl-CoA + H+ + NADH | cytosol | 1.1.1.35 | FadB or FadJ | -
ACACT8r_copy2: Acetyl-CoA acyltransferase (hexadecanoyl-CoA), (r) | 3-Oxooctadecanoyl-CoA + CoA => Acetyl-CoA + Palmitoyl-CoA (n-C16:0CoA) | cytosol | - | FadA or FadI | -

Genes: AtoB, FadI, FadA, AccA, AccD, AccB, AccC, FadE, AcpP, FabH, FadB, FadJ, FabB, FabF, FabD